A compound

Properties:
- Formula: C22H18O10
- Exact mass: 442.0900
- Mol weight: 442.37

Classification:
- Dietary phytochemicals [br08012.html] > Flavonoids

This compound is Epicatechin gallate.
KEGG compound C22594
Also called: (-)-Epicatechin-3-O-gallate

Cross-references:
- CAS: 1257-08-5
- PubChem: 497619953
